Cholesterol homeostasis in health and diseases: from mechanisms to targeted therapeutics
Regulation of cholesterol homeostasis in health and diseases: from mechanisms to targeted therapeutics. Yajun Duan, et al. Signal Transduct Target Ther. 2022;7:265. PMC9344793, F3

Regulation of cholesterol transport. Daily food and the hepatic endogenous synthesis are the two main sources of human cholesterol, of which dietary free cholesterol (FC) uptake is mediated by Niemann-Pick C1 Like 1 (NPC1L1) protein in enterocytes. The endocytosis of cholesterol by NPC1L1 responds to the change of cellular cholesterol concentration. FC taken up by NPC1L1 in enterocytes is esterified to cholesteryl ester (CE) by acyl-CoA:cholesterol acyltransferase 2 (ACAT2), which is loaded into ApoB-48 with triglycerides (TG) mediated by microsomal triglyceride transfer protein (MTP), to form chylomicron (CM). After TG in CM is hydrolyzed and utilized, most of the remaining cholesterol will be absorbed through low-density lipoprotein receptor (LDLR) in the liver. In contrast, some unesterified cholesterol is pumped back to the intestinal lumen by ATP-binding cassette (ABC) transport proteins G5 and G8 (ABCG5/ABCG8) or synthesized into pre-β-HDL by ABCA1 and released into circulation. Cholesterol synthesized endogenously in the liver is converted into VLDL with TG, ApoB-100, and most of VLDL is then converted into LDL, which is the main carrier for transporting endogenous cholesterol. LDL is taken up by scavenger receptors in macrophages, where expression of CD36, scavenger receptor A1 (SR-A1), and LDL receptor 1 (LOX1) is increased in atherosclerosis, further promoting cholesterol accumulation. LDL is endocytosed into macrophages and hydrolyzed by lipase (LAL) to produce FC. Excess FC is esterified by ACAT1 and stored as lipid droplets, and the excess accumulation of CE in macrophages can contribute to formation of foam cells. To mediate cholesterol efflux, macrophages hydrolyze CE into FC by the neutral cholesteryl ester hydrolase (NEH). Macrophage-mediated cholesterol efflux includes simple diffusion, SR-BI-facilitated diffusion, and ABCA1/ABCG1-mediated efflux. Among them, simple diffusion dominates cholesterol efflux in normal macrophages, regulated by cholesterol concentrations. In cholesterol overloaded macrophages, ABCA1 and ABCG1 are critical for cholesterol efflux. ABCA1 is able to bind to ApoA-I to mediate the production of pre-β-HDL, lecithin cholesterol acyltransferase (LCAT) further matures pre-β-HDL particles into HDL3, while ABCG1 and SR-BI mediate cholesterol flow directly to HDL3. HDL3 is further esterified by LCAT to produce HDL2, in which CE is eventually taken up by SR-BI in the liver and converted to FC. In addition, CE in HDL2 particles can be exchanged by cholesteryl ester transfer protein (CETP) to LDL particles, which are subsequently taken up by LDLR. Excess cholesterol in the liver is excreted into the bile mediated by ABCG5/ABCG8 and eventually enters the intestinal lumen for excretion in feces. Some other cholesterol in the blood can be excreted directly into the intestinal lumen via transintestinal cholesterol excretion (TICE) pathway in enterocytes

Automatic matches of the figure's words to Homo sapiens gene names (unchecked): ABCG5, ABCG8, LDLR, ACAT2, LCAT, HDL3, ABCG1, ABCA1, LPL, CD36, SRA1, ACAT1
Automatic matches of the figure's words to Mus musculus gene names (unchecked): Abcg5, Abcg8, Ldlr, Acat2, Lcat, Hdl3, Hdl2, Abcg1, Abca1, Lpl, Cd36, Acat1
